MNXR186823: reaction in the MetaNetX namespace

Reaction: (2R,3R)-dihydroquercetin + Reduced flavin + O2 = Flavin + (2R,3R)-dihydromyricetin + H2O
Not balanced or not checked.
Compounds:
- (2R,3R)-dihydroquercetin (MNXM1370060; chebi:17948), C15H12O7, charge 0, SMILES O=C1C2=C(O)C=C(O)C=C2O[C@H](C2=CC=C(O)C(O)=C2)[C@H]1O
- Reduced flavin (MNXM728242; seedM:cpd21035), C12H11N4O2*, charge 0, SMILES [*]N1C2=CC(C)=C(C)C=C2NC2C(=O)NC(=O)N=C21
- O2 (MNXM735438; chebi:15379), O2, charge 0, SMILES O=O
- Flavin (MNXM729101; seedM:cpd11630), C12H9N4O2*, charge 0, SMILES [*]N1C2=CC(C)=C(C)C=C2N=C2C(=O)NC(=O)N=C21
- (2R,3R)-dihydromyricetin (MNXM733711; chebi:28429), C15H12O8, charge 0, SMILES O=C1C2=C(O)C=C(O)C=C2O[C@H](C2=CC(O)=C(O)C(O)=C2)[C@H]1O
- H2O (WATER; mnx:WATER), H2O, charge 0, SMILES [H]O[H]

The same reaction in each source database:
- ModelSEED rxn46350: O2 + Taxifolin + Reduced flavin = H2O + H+ + Ampelopsin + Flavin
